cyanide hydratase
Rhea reaction RHEA:21720

Enzyme classification: EC 4.2.1.66, cyanide hydratase
Equation: formamide = hydrogen cyanide + H2O
Participants:
- formamide: CHEBI:16397; formula CH3NO, charge 0; SMILES NC=O
- hydrogen cyanide: CHEBI:18407; formula CHN, charge 0; SMILES C#N
- H2O [water]: CHEBI:15377; formula H2O, charge 0; SMILES O
Reaction SMILES (left to right): [H]C(N)=O>>C#N.[H]O[H]
Status: approved, chemically balanced.
Gene Ontology function: GO:0030196 cyanide hydratase activity
Cross-references: MetaCyc CYANIDE-HYDRATASE-RXN; KEGG R01408

Enzymes curated in Swiss-Prot (14 proteins, 14 organisms):
- Armillaria gallica (Bulbous honey fungus) (Armillaria bulbosa): ARMGADRAFT_1007240, Cyanide hydratase (A0A2H3E4G0; experimental; PMID:31795104)
- Aspergillus nidulans (strain FGSC A4 / ATCC 38163 / CBS 112.46 / NRRL 194 / M139) (Emericella nidulans): cht, Cyanide hydratase (C8V9R7; experimental; PMID:18587571)
- Aspergillus niger: Cyanide hydratase (A9QXE0; experimental; PMID:17061133, PMID:23475593)
- Botrytis cinerea (strain T4) (Noble rot fungus) (Botryotinia fuckeliana): chy, Cyanide hydratase (G2XQT1; experimental; PMID:26521240)
- Fusarium solani (Filamentous fungus): chy, Cyanide hydratase (Q96UG7; experimental)
- Gibberella baccata (Fusarium lateritium): chy1, Cyanide hydratase (P32963; experimental; PMID:8409923)
- Gibberella zeae (strain ATCC MYA-4620 / CBS 123657 / FGSC 9075 / NRRL 31084 / PH-1) (Wheat head blight fungus) (Fusarium graminearum): cht, Cyanide hydratase (I1RP53; experimental; PMID:18587571)
- Microdochium sorghi (Zonate leaf spot disease fungus) (Gloeocercospora sorghi): cht, Cyanide hydratase (P32964; experimental; PMID:1416986, PMID:41709456)
- Neurospora crassa (strain ATCC 24698 / 74-OR23-1A / CBS 708.71 / DSM 1257 / FGSC 987): cnh-1, Cyanide hydratase (Q7RVT0; experimental; PMID:18587571)
- Penicillium rubens (strain ATCC 28089 / DSM 1075 / NRRL 1951 / Wisconsin 54-1255) (Penicillium chrysogenum): PCH_Pc18g02620, Cyanide hydratase (B6HCY4; experimental; PMID:23475593)
- Pyrenophora teres f. teres (strain 0-1) (Barley net blotch fungus) (Drechslera teres f. teres): chy, Cyanide hydratase (E3RV84; experimental; PMID:26521240)
- Alternaria brassicicola (Dark leaf spot agent): CyhAB, Cyanide hydratase (Q7Z8M6; by sequence model)
- Leptosphaeria maculans (Blackleg fungus) (Phoma lingam): Cht, Cyanide hydratase (Q9P8V3; by sequence model)
- Stereum hirsutum (strain FP-91666) (White-rot fungus): nit, Cyanide hydratase (P9WEU5; by sequence model)

Literature: PMID:1416986, PMID:23475593, PMID:5065258
